MNXR165057: reaction in the MetaNetX namespace

Reaction: hydrogen sulfide + paraoxon + 2 an oxidized flavin + H2O = parathion + 2 a reduced flavin + O2
Not balanced or not checked.

The same reaction in each source database:
- MetaCyc RXN-20736: parathion + dioxygen + 2 a reduced [NADPH-hemoprotein reductase] => paraoxon + H2O + hydrogen sulfide + 2 an oxidized [NADPH-hemoprotein reductase]
